MNXR202756: reaction in the MetaNetX namespace

Reaction: 2-Dehydro-D-glucose + H2O2 + L-phenylalanine = N-(1-deoxy-beta-D-fructopyranos-1-yl)-L-phenylalanine + O2 + H2O
Mass and charge balanced.
Compounds:
- 2-Dehydro-D-glucose (MNXM1104378; keggC:C02779), C6H10O6, charge 0, SMILES O=C1[C@H](O)O[C@H](CO)[C@@H](O)[C@@H]1O
- H2O2 (MNXM732620; chebi:16240), H2O2, charge 0, SMILES [H]OO[H]
- L-phenylalanine (MNXM741664; chebi:58095), C9H11NO2, charge 0, SMILES [NH3+][C@@H](CC1=CC=CC=C1)C(=O)[O-]
- N-(1-deoxy-beta-D-fructopyranos-1-yl)-L-phenylalanine (MNXM1409467; chebi:228153), C15H21NO7, charge 0, SMILES O=C([O-])[C@H](CC1=CC=CC=C1)[NH2+]C[C@@]1(O)OC[C@@H](O)[C@@H](O)[C@@H]1O
- O2 (MNXM735438; chebi:15379), O2, charge 0, SMILES O=O
- H2O (WATER; mnx:WATER), H2O, charge 0, SMILES [H]O[H]

The same reaction in each source database:
- Rhea 77855: N-(1-deoxy-beta-D-fructopyranos-1-yl)-L-phenylalanine + O2 + H2O = 2-dehydro-D-glucose + L-phenylalanine + H2O2
